Schematic showing alterations to the TAG biosynthesis pathway in AS11 when DGAT1 activity is absent
Triacylglycerol synthesis by PDAT1 in the absence of DGAT1 activity is dependent on re-acylation of LPC by LPCAT2. Jingyu Xu, et al. BMC Plant Biol. 2012;12:4-4. PMC3310826, F16

Schematic showing alterations to the TAG biosynthesis pathway in AS11 when DGAT1 activity is absent. The knockout of DGAT1 is marked in red; enhanced PDAT1 and LPCAT2 are highlighted by green arrows.

Automatic matches of the figure's words to Homo sapiens gene names (unchecked): PC, DGAT1, LPCAT2, LCAT, LPA
